crispld2 (ZFIN:ZDB-GENE-130131-1)
Organism: Danio rerio
Type: Gene Ontology causal activity model

Annotated activities:
- crispld2 acts causally upstream of or within roof of mouth development [mutant phenotype: PMID 22887593]
- crispld2 acts causally upstream of or within face morphogenesis [mutant phenotype: PMID 22887593]
- crispld2 acts causally upstream of or within cartilage morphogenesis [mutant phenotype: PMID 22887593]
- crispld2 acts causally upstream of or within embryonic viscerocranium morphogenesis [mutant phenotype: PMID 26297922]